# 3-Hydroxyanthranilate
KEGG compound C00632
Also called: 3-Hydroxyanthranilic acid

Properties
* Formula: C7H7NO3
* Exact mass: 153.0426
* Mol weight: 153.14

Reactions
* 3-Hydroxyanthranilate + Oxygen <=> 2-Amino-3-carboxymuconate semialdehyde (R02665, EC 1.13.11.6)
* 3-Hydroxyanthranilate + Oxygen <=> 6-Imino-5-oxocyclohexa-1,3-dienecarboxylate + Hydrogen peroxide (R02666, EC 1.10.3.5)
* S-Adenosyl-L-methionine + 3-Hydroxyanthranilate <=> S-Adenosyl-L-homocysteine + 3-Hydroxy-4-methylanthranilate (R02667, EC 2.1.1.97)
* 3-Hydroxy-L-kynurenine + H2O <=> 3-Hydroxyanthranilate + L-Alanine (R02668, EC 3.7.1.3)
* 3-Hydroxyanthranilate <=> 2-Aminophenol + CO2 (R02669, EC 4.1.1.-)
* 2 3-Hydroxyanthranilate + 4 Oxygen <=> Cinnavalininate + 2 Superoxide + 2 Hydrogen peroxide + 2 H+ (R02670, EC 1.11.1.21, 1.11.1.6)
* 3-Hydroxyanthranilate + S-Adenosyl-L-methionine <=> 3-Methoxyanthranilate + S-Adenosyl-L-homocysteine (R02671, EC 2.1.1.-)
* o-Hydroxylaminobenzoate <=> 3-Hydroxyanthranilate (R07730, EC 5.4.99.-)
* Anthranilate + FADH2 + Oxygen <=> 3-Hydroxyanthranilate + FAD + H2O (R09517, EC 1.14.14.8)

Pathways
* Tryptophan metabolism (map00380)
* Aminobenzoate degradation (map00627)
* Metabolic pathways (map01100)
* Microbial metabolism in diverse environments (map01120)
* Biosynthesis of cofactors (map01240)

Modules
* Tryptophan metabolism, tryptophan => kynurenine => 2-aminomuconate (M00038)
* NAD biosynthesis, tryptophan => quinolinate => NAD (M00912)

Cross-references
* CAS: 548-93-6
* PubChem: 3905
* ChEBI: 15793 36559
* KNApSAcK: C00007568
* PDB-CCD: 3HA[PDBj]
* J-GLOBAL: J1.608J
